COP1
Type: protein
Organism: Homo sapiens
Identifier: Q8NHY2
Protein name: E3 ubiquitin-protein ligase COP1

Targets:
1. COP1 is a component of DCX DET1-COP1 (complex). PMID 17452440
2. COP1 destabilizes COP1 by polyubiquitination. PMID 19805145
3. COP1 destabilizes MTA1 by polyubiquitination. PMID 19805145
4. COP1 destabilizes ACACA by ubiquitination. PMID 16794074
5. COP1 destabilizes ACACB by ubiquitination. PMID 16794074
6. COP1 destabilizes CEBPB by ubiquitination. PMID 32795415